Relations of Homo sapiens cis,cis-2-amino-3-(3-oxoprop-1-enyl)but-2-enedioate in Recon X, through Pathway Commons
The pairs below are inferred automatically from reactions and complexes. Any citations are for those, not for the pair itself.

cis,cis-2-amino-3-(3-oxoprop-1-enyl)but-2-enedioate is produced from 3-hydroxyanthranilate [PMID 7514594].
cis,cis-2-amino-3-(3-oxoprop-1-enyl)but-2-enedioate is used to produce 2-aminomuconate 6-semialdehyde(1-) [PMID 12140278]; quinolinate(2-) [PMID 12140278].